RIPK4: innate immunity interactions
Curated in InnateDB. Organism: Homo sapiens.

- RIPK4 interacts with HIF1AN (physical association). anti tag coimmunoprecipitation, epithelial cell, embryonic kidney cell line, PMID 24145445
- RIPK4 physically interacts with TRAF1 (physical interaction; RIPK4 as enzyme). anti tag coimmunoprecipitation, kidney cell line, PMID 12446564
- RIPK4 physically interacts with TRAF2 (physical interaction; RIPK4 as enzyme). anti tag coimmunoprecipitation, kidney cell line, PMID 12446564
- RIPK4 physically interacts with TRAF3 (physical interaction; RIPK4 as enzyme). anti tag coimmunoprecipitation, kidney cell line, PMID 12446564
- RIPK4 physically interacts with TRAF4 (physical interaction; RIPK4 as enzyme). anti tag coimmunoprecipitation, kidney cell line, PMID 12446564
- RIPK4 physically interacts with TRAF5 (physical interaction; RIPK4 as enzyme). anti tag coimmunoprecipitation, kidney cell line, PMID 12446564
- TRAF7 interacts with RIPK4 (physical association). anti tag coimmunoprecipitation, epithelial cell, embryonic kidney cell line, PMID 21903422; affinity chromatography technology, PMID 21903422